beta-D-mannosyldiacetylchitobiosyldiphosphodolichol (Homo sapiens): relations recorded in HumanCyc
The pairs below are inferred automatically from reactions and complexes. Any citations are for those, not for the pair itself.

beta-D-mannosyldiacetylchitobiosyldiphosphodolichol is produced from GDP-alpha-D-mannose(2-) [PMID 10704531, 14709599, 14973778, 14973782]; N,N'-diacetylchitobiosyldiphosphodolichol.
beta-D-mannosyldiacetylchitobiosyldiphosphodolichol reacts with GDP-alpha-D-mannose(2-) [PMID 12684507].